Organism: Homo sapiens

Regulation collected from pathway and interaction resources:
1. SLA (Src-like-adapter) inhibits [this gene product] [NCI-PID, Wang; PMID 10779329, 11074000, 16537894, 1696179, 18193084, 18799748, 2415973, 7477410, 7730365, 9425276, 9742401]
2. CSK (Tyrosine-protein kinase CSK) inhibits (majority of sources) or activates [this gene product] [HINT, HPRD, HPRD-phos, Kinexus, Li2012, NCI-PID, PhosphoNetworks, PhosphoPoint, PhosphoSite, SIGNOR, Wang, iPTMnet, phosphoELM; PMID 7515063, 8612628, 11489946, 14967142, 16537894]
3. GNAI2 (Guanine nucleotide-binding protein G(i) subunit alpha-2) activates [this gene product] [NCI-PID, TCRcuration, Wang; PMID 11160627, 10753828, 11007482, 23109003, 9722546]
4. SRC (Proto-oncogene tyrosine-protein kinase Src) acts on [this gene product] [HPRD, SIGNOR, dbPTM; PMID 12387813, 12468645, 7678701, 9208935, 19369195]
5. GNAI1 (Guanine nucleotide-binding protein G(i) subunit alpha-1) activates [this gene product] [KEGG, TCRcuration; PMID 10753828, 11007482, 23109003, 9722546]
6. GNAI3 (Guanine nucleotide-binding protein G(i) subunit alpha-3) acts on [this gene product] [TCRcuration; PMID 10753828, 11007482, 23109003, 9722546]
7. S1PR1 (Sphingosine 1-phosphate receptor 1) activates [this gene product] [NCI-PID, Wang; PMID 11230698, 11709084, 11726541, 17349748]
8. [this gene product] ([this gene product]) activates [this gene product] [HINT, HPRD, HPRD-phos, Kinexus, PhosphoSite, SIGNOR, iPTMnet, phosphoELM; PMID 36115344, 7515063, 8612628]
9. FGFR1 (Fibroblast growth factor receptor 1) acts on [this gene product] [Kinexus; PMID 11459840, 12601080]
10. PTK2B (Protein-tyrosine kinase 2-beta) activates [this gene product] [NCI-PID, PhosphoNetworks, TCRcuration, Wang; PMID 23109003, 9148935]
11. SYK (Tyrosine-protein kinase SYK) activates [this gene product] [BioGRID, DOMINO, HPRD, Lit-BM-17, SPIKE, Wang; PMID 11672534, 15536084]
12. MAPK14 (Mitogen-activated protein kinase 14) acts on [this gene product] [Kinexus; PMID 18411303]
13. PTK2 (Focal adhesion kinase 1) activates [this gene product] [HPRD, PhosphoPoint, Wang; PMID 12387730]
14. PTPN13 (Tyrosine-protein phosphatase non-receptor type 13) activates [this gene product] [NCI-PID, Wang; PMID 11983165]
15. Signalling regulators without a cited paper, each activates [this gene product]: ACVR1, JAK2, LCK, MATK, SCYL2, TYRO3 [PhosphoNetworks, Wang]; AKT1, BTK, CDK5, CDK7, CRIPTO, EFNB1, EPHB1, EPHB2, GNB1, GNG2, GPC1, GSK3B, MAPK1, MAPK15, PAK1, PDGFB, PDGFD, PDGFRB, PDPK1, PRKCZ, PXK, RPS6KB1, STK38L, TGFBR2, TNF, ZAP70 [Wang]
16. Signalling regulators without a cited paper, each inhibits [this gene product]: GNAO1, GNAZ, RGS1 [Wang]
17. AR (Androgen receptor) regulates transcription of [this gene product] [HTRIdb; PMID 20610535]
18. Small molecules without a cited paper, each acts on [this gene product]: 24821094, 3062316, 5328940, 71226662 [CancerDrugsDB]
19. Phosphorylation at Tyr412 by [this gene product] [HPRD, KEA, PhosphoSite, SIGNOR, phosphoELM; PMID 7515063, 8612628]
20. Phosphorylation at Tyr523 by CSK [HPRD, KEA, Li2012, PhosphoNetworks, PhosphoSite, SIGNOR, phosphoELM; PMID 7515063, 8612628]; [this gene product] [KEA; PMID 7515063]; SRC [dbPTM; PMID 19369195]
21. Binding partners, no direction known: HSP90AB1 [IntAct, Lit-BM-17; PMID 22939624]

Intercellular roles and location: extracellular, intracellular, plasma membrane, receptor
NetPath pathways: Interleukin-6 (IL-6); Kit Receptor
SignaLink pathways: Innate immune pathways; T-cell receptor

Target: FGR
Identifier: P09769
Protein name: Tyrosine-protein kinase Fgr